Organism: Homo sapiens

Regulation collected from pathway and interaction resources:
Signalling regulators without a cited paper, each activates [this gene product]: GRK2 [Wang]
MCM2 (DNA replication licensing factor MCM2) regulates transcription of [this gene product] [TRRUST; PMID 19819239]
Binding partners, no direction known: CHMP6 [HINT, HPRD, Lit-BM-17, Wang; PMID 14505570, 16371348, 33961781]; DVL2 [HPRD, SPIKE; PMID 16189514, 17145710]; ELL [BioGRID, HINT, HPRD, IntAct, SPIKE; PMID 10419521, 19819239]; MCM2 [IntAct, Lit-BM-17, SPIKE; PMID 19819239]; NIF3L1 [HPRD, SPIKE; PMID 16189514, 17145710]; [this gene product] [HINT, Lit-BM-17; PMID 14505570, 16371348, 16973552]; TRIM54 [HuRI, IntAct; PMID 25416956, 32296183]; TSG101 [HINT, HPRD, Lit-BM-17; PMID 14505570, 16973552]; VPS25 [HINT, HPRD, HuRI, IntAct, Lit-BM-17, SPIKE, Wang; PMID 14505570, 16371348, 16973552, 18539118, 33961781, 35271311, 16189514, 21516116, 25416956, 29892012, 31515488, 32296183, 17010938, 17145710]; VPS36 [HINT, HPRD, HuRI, IntAct, Lit-BM-17, Wang; PMID 14505570, 16371348, 16973552, 18539118, 33961781, 35271311, 11278625, 32296183, 17010938]

Intercellular roles and location: intracellular

Target: SNF8
Identifier: Q96H20
Protein name: Vacuolar-sorting protein SNF8